Regulated entity: PELI2
Type: protein
Organism: Homo sapiens
Identifier: Q9HAT8
Protein name: E3 ubiquitin-protein ligase pellino homolog 2

Curated causal relations that act on it:
1. IRAK1 (Interleukin-1 receptor-associated kinase 1) up-regulates the activity of PELI2 by phosphorylation.
  Evidence (PMID 12860405; Homo sapiens): The phosphorylation of Pellino2 by activated IRAK1 and IRAK4 could trigger and modulate the translocation of IRAKs from complex I to complex II.
2. IRAK4 (Interleukin-1 receptor-associated kinase 4) up-regulates PELI2 by phosphorylation.
  Evidence (PMID 12860405; Homo sapiens): Pellino2 is one of the firstsubstrates identified for irak1 andirak4.